# Carbon monoxide (USAN)
KEGG drug D09706

Properties:
  Formula: CO
  Exact mass: 27.9949
  Mol weight: 28.01

Efficacy:
  Immunomodulator

Classification:
  Anatomical Therapeutic Chemical (ATC) classification > V VARIOUS > V04 DIAGNOSTIC AGENTS > V04C OTHER DIAGNOSTIC AGENTS > V04CX Other diagnostic agents > V04CX08 Carbon monoxide

Comment:
  Prophylaxis of graft dysfunction, in patients receiving allogenic kidney transplants
  Same as: C00237
  ATC code: V04CX08

Cross-references:
  CAS: 630-08-0
  PubChem: 124490446
  PDB-CCD: CMO[PDBj]
